Regulon: Mta regulon
Organism: Bacillus subtilis 168
Source: DBTBS 4.1
Positions: relative to the transcription start
The N-terminal domain of Mta(MtaN) acts as a constitutive activator of the transcription of bmr and blt genes.
Regulator gene: transcriptional regulator regulating efflux transporters synthesis (Fur-independent bacillibactin export)
Factor type: MerR family

Activated targets (6):
Operon blt-bltD
  - blt, efflux transporter (promiscuous, acetylated polyamines efflux): SigA promoter, site GACTATACGGTAACCATATACC at -35:-14, Baranova NN, et al. (1999): NB FT
  - bltD, spermine/spermidine acetyltransferase
Operon bmrU-bmr-bmrR
  - bmr, multidrug-efflux transporter: SigA promoter, site GACTCTCCCCTAGGAGGAGGTC at -35:-14, Baranova NN, et al. (1999): NB FT
  - bmrR, transcriptional regulator (MerR family)
- mta, transcriptional regulator regulating efflux transporters synthesis (Fur-independent bacillibactin export): SigA promoter, site GACCCTAACGTTGCGTGATTGTT at -35:-13, Baranova NN, et al. (1999): NB FT
- ydfK, putative integral inner membrane protein: SigA promoter, Baranova NN, et al. (1999): NB
